# VRT-043198
Type: synthetic organic

Targets:
1. Caspase 1 [CASP1] (inhibitor, inhibition, selective; pKi 9.1; human; Derived from pro-drug belnacasan; PMID 17289835)
2. Caspase 4 [CASP4] (inhibitor, inhibition; pKi 9.4; human; PMID 17289835)